Hnrnpa0: innate immunity interactions
Curated in InnateDB. Organism: Mus musculus.

Hnrnpa0 physically associates with Cxcl2 mRNA (physical association; Cxcl2 RNA). coimmunoprecipitation, macrophage, PMID 12456657
Hnrnpa0 physically associates with Ptgs2 mRNA (physical association; Ptgs2 DNA). coimmunoprecipitation, macrophage, PMID 12456657
Hnrnpa0 physically associates with Tnf mRNA (physical association; Tnf DNA). coimmunoprecipitation, macrophage, PMID 12456657